4-biphenylamine
Cricetulus griseus, Comparative Toxicogenomics Database, MeSH C006757

4-biphenylamine results in increased mutagenesis of gene:
- HPRT1 (PMID 36040704)
